MNXR190902: Linoleoyl-CoA, hydrogen-donor:oxygen oxidoreductase

Reaction: NADH (MNXM10) + H(+) (MNXM1) + O2 (MNXM735438) + (9Z,12Z)-octadecadienoyl-CoA (MNXM735506) = (6Z,9Z,12Z)-octadecatrienoyl-CoA (MNXM1104071) + NAD(+) (MNXM8) + 2 H2O (WATER)
Mass and charge balanced.

The same reaction in each source database:
- BiGG DESAT18_9 (Linoleoyl-CoA, hydrogen-donor:oxygen oxidoreductase): 2 H2O H2O + Nicotinamide adenine dinucleotide + Gamma-linolenoyl-CoA = H+ + Nicotinamide adenine dinucleotide - reduced + O2 O2 + Linoleic coenzyme A
- ModelSEED rxn34624 (Linoleoyl-CoA, hydrogen-donor:oxygen oxidoreductase; R_LNLCCOAOR): NADH + O2 + H+ + linoleic coenzyme A = 2 H2O + NAD + gamma-Linolenoyl-CoA
